TMEM45B (Homo sapiens): relations recorded in Comparative Toxicogenomics Database
Pathway Commons computed the links between genes from records about chemicals. Many just mean that two genes share a chemical or a treatment in the cited papers.

TMEM45B has its expression controlled by EGF [PMID 24758408]; TGFB1 [PMID 30165855].
TMEM45B is affected by (+)-catechin [PMID 24763279]; 17beta-estradiol [PMID 19167446, 21185374, 23019147, 24758408, 29458080, 30165855]; 2,3,7,8-tetrachlorodibenzodioxine [PMID 22903824, 34747641]; 3-methylcholanthrene [PMID 20348232]; CGP 52608 [PMID 28238834]; Enterolactone [PMID 19167446]; Lactic Acid [PMID 30851411]; aflatoxin B1 [PMID 27153756]; all-trans-retinoic acid [PMID 23724009]; aristolochic acid A [PMID 33212167]; benzo[a]pyrene [PMID 20064835, 22316170, 27901495, 30157460]; benzo[e]pyrene [PMID 30157460]; bis(2-ethylhexyl) phthalate [PMID 31163220]; bisphenol A [PMID 30903817, 32028606, 34947998]; cadmium dichloride [PMID 25596134]; caffeine [PMID 35688186]; casticin [PMID 27862857]; chloroacetaldehyde [PMID 25596134]; cidofovir anhydrous [PMID 25596134]; cisplatin [PMID 25596134]; clodronic acid [PMID 25596134]; copper(II) sulfate [PMID 19549813]; coumestrol [PMID 19167446]; diallyl disulfide [PMID 36758788]; dicrotophos [PMID 28302478].
TMEM45B is affected by dioxygen [PMID 25596134]; fonofos [PMID 22847954]; genistein [PMID 20884965]; hydroquinone [PMID 31256213]; menadione [PMID 20044591]; methapyrilene [PMID 30157460]; nickel atom [PMID 25583101]; parathion [PMID 22847954]; poly(ethylene glycol) [PMID 24888373]; silicon dioxide [PMID 23806026, 25895662]; sodium dodecyl sulfate [PMID 31734321]; terbufos [PMID 22847954]; urethane [PMID 28818685]; valproic acid [PMID 29154799].
TMEM45B is in a complex with AHR; RORA.